ABHD13 (Homo sapiens): relations recorded in Comparative Toxicogenomics Database
This database curates links between chemicals and genes. Its gene-to-gene pairs are inferred by rule, often only because both genes are linked to the same chemical, so the cited papers may not show a direct effect.

ABHD13 has its expression controlled by NOG [PMID 27188386].
ABHD13 is affected by 2,3,7,8-tetrachlorodibenzodioxine [PMID 22298810]; CGP 52608 [PMID 28238834]; aflatoxin B1 [PMID 27153756, 30157460]; aflatoxin M1 [PMID 30928695]; butanal [PMID 26079696]; copper(II) sulfate [PMID 19549813]; cyclosporin A [PMID 25562108]; dicrotophos [PMID 28302478]; dorsomorphin [PMID 27188386]; doxorubicin [PMID 29803840]; folic acid [PMID 21867686, 25629700]; irinotecan [PMID 18927307]; methylmercury chloride [PMID 28001369]; perfluorooctane-1-sulfonic acid [PMID 27153767]; trichostatin A [PMID 26272509, 27188386]; valproic acid [PMID 27188386, 29154799].
ABHD13 is in a complex with RORA.